# The TseL Toxin (TseL) Family (TC 1.C.132)

Transporter Classification Database family. Class 1: Channels/Pores; subclass 1.C: Pore-Forming Toxins (Proteins and Peptides). Superfamily: Lipase/Toxin Superfamily.

The TseL Toxin (TseL) Family Comparison of multiple Vibrio cholerae strains indicated that effectors are encoded in T6SS effector modules on mobile genetic elements. Unterweger et al. 2015 identified a diverse group of chimeric T6SS adaptor proteins required for the translocation of diverse effectors encoded in modules. An example for a T6SS effector that requires T6SS adaptor protein 1 (Tap-1) is TseL found in pandemic V. cholerae O1 serogroup strains and other clinical isolates. Unterweger et al. 2015 proposed a model in which Tap-1 is required for loading TseL onto the secretion apparatus. After T6SS-mediated TseL export is completed, Tap-1 is retained in the bacterial cell to load other T6SS machines. It acts on prokaryotic as well as eukaryotic target cells (Miyata et al. 2013; Dong et al. 2013). The TseL activity is not required for T6SS activity (Liang et al. 2019). TseL, but no other effectors or physical puncture, triggers a tit-for-tat response of P. aeruginosa H1-T6SS. Although E. coli is sensitive to all periplasmically expressed effectors, P. aeruginosa is most sensitive to TseL alone. Kamal et al. 2020 identified a number of stress response pathways that confer protection against TseL.